EC 3.4.21.7: plasmin (BRENDA) (part 6 of 6)
Reaction: Preferential cleavage: Lys-/- > Arg-/-; higher selectivity than trypsin. Converts fibrin into soluble products

Poturnayova, A.; Karpisova, I.; Castillo, G.; Mezo, G.; Kocsis, L.; Csámpai, A.; Keresztes, Z.; Hianik, T. Detection of plasmin based on specific peptide substrate using acoustic transducer (2016), Sens. Actuators B Chem., 223, 591-598 .
Organisms: Bos taurus
Substrates and products: Lys-Thr-Phe-Lys-Gly-Gly-Gly-Gly-Gly-Gly-Cys + H2O -> Lys-Thr-Phe-Lys + Gly-Gly-Gly-Gly-Gly-Gly-Cys
Names used: plasminogen